H2BC13 (histone cluster 1, H2bl)
Signalling relations curated in SPIKE. Organism: Homo sapiens.

Member of: H2B (family)
Interacts with: TAF1 (IP) [PMID 16713569]